sdf4 (ZFIN:ZDB-GENE-040426-2061)
Organism: Danio rerio
Type: Gene Ontology causal activity model

Annotated activities:
- sdf4 acts causally upstream of or within sprouting angiogenesis [mutant phenotype: PMID 25384978]